Through the recognition of pathogen‐associated molecular patterns (PAMPs) by pattern recognition receptors (PRRs) (PAMP‐PRR interaction), vaccines enable to trigger specific immune responses that contribute to their therapeutic efficacy
Polysaccharide Adjuvants as Innate Immune Trainers: Bridging Pattern Recognition Receptor (PRR) Activation and Metabolic Reprogramming for Synthetic Vaccine Design. Jeong Hyun Moon, et al. Adv Sci (Weinh). 2025 Dec;12(48). PMC12752672, F1

Through the recognition of pathogen‐associated molecular patterns (PAMPs) by pattern recognition receptors (PRRs) (PAMP‐PRR interaction), vaccines enable to trigger specific immune responses that contribute to their therapeutic efficacy. Vaccines are generally composed of two main components: antigens and adjuvants. Following administration, antigen‐presenting cells (APCs) internalize the antigen, while adjuvants activate innate immune pathways by engaging PRRs through PAMP recognition (PAMP‐PRR interaction). This activation enhances lymphatic drainage toward the lymph nodes, where priming of adaptive immune responses occurs. Activated APCs interact with naïve T cells through three essential signals: Signal 1, the presentation of antigenic peptides via major histocompatibility complex (MHC) molecules to T cell receptors (TCRs); Signal 2, the expression of co‐stimulatory molecules; and Signal 3, the secretion of cytokines for T cell differentiation. T cells become activated and differentiate into either CD8⁺ or CD4⁺ subsets. CD8⁺ T cells expand into cytotoxic effector cells for antigen‐specific target cell elimination and differentiate to memory T cells for long‐term immune protection. CD4⁺ T cells, influenced by the cytokine environment, differentiate into various functional subsets. Th1 and Th17 cells are involved in promoting immune responses against infection and cancer, whereas Th2 and regulatory T cell (Treg) subsets contribute to the regulation and suppression of immune activity, providing therapeutic potential for autoimmune diseases

Automatic matches of the figure's words to Homo sapiens gene names (unchecked): APC, CD28, CD4
